ModelSEED biochemistry: compounds

Dihydropinosylvin (cpd07143): formula C14H14O2, charge 0, mass 214.0; SMILES Oc1cc(O)cc(CCc2ccccc2)c1; InChIKey LDBYHULIXFIJAZ-UHFFFAOYSA-N; synonyms 5-(2-phenylethyl)benzene-1,3-diol; 5-(2-phenylethyl)resorcinol; KEGG C10254; MetaCyc CPD-6963; ChEBI 4579; reaction: 3 H+ + 3 Malonyl-CoA + 3-phenylpropionyl-CoA => 4 CoA + 4 CO2 + Dihydropinosylvin (rxn24328)
Dihydroresveratrol (cpd07144): formula C14H14O3, charge 0, mass 230.0; SMILES Oc1ccc(CCc2cc(O)cc(O)c2)cc1; InChIKey HITJFUSPLYBJPE-UHFFFAOYSA-N; KEGG C10255
4,4'-Dihydroxy-3,5-dimethoxydihydrostilbene (cpd07145): formula C16H18O4, charge 0, mass 274.0; SMILES COc1cc(CCc2ccc(O)cc2)cc(OC)c1O; InChIKey DLRAWGGINAZULN-UHFFFAOYSA-N; KEGG C10256
4,7-Dihydroxy-2-methoxy-9,10-dihydrophenanthrene (cpd07146): formula C15H14O3, charge 0, mass 242.0; SMILES COc1cc(O)c2c(c1)CCc1cc(O)ccc1-2; InChIKey RDKDIPDDUFMMMT-UHFFFAOYSA-N; KEGG C10257
Flavidin (cpd07147): formula C15H12O3, charge 0, mass 240.0; SMILES O=C1Cc2ccc3cc(O)cc4c3c2C(CO4)C1; InChIKey CPTBSSJQNBYJAA-UHFFFAOYSA-N; synonyms 9,10-Dihydro-5H-phenanthro[4,5-bcd]pyran-2,7-diol; KEGG C10258
Glepidotin C (cpd07148): formula C19H22O3, charge 0, mass 298.0; SMILES C=C(C)C(O)Cc1c(O)cc(CCc2ccccc2)cc1O; InChIKey NOPHUFYTJFIALJ-UHFFFAOYSA-N; KEGG C10259
Gnetin A (cpd07149): formula C28H21O6, charge -1, mass 454.0; SMILES O=C1C=C(/C=C/c2ccc(O)cc2)[C@@H]2C(=O)[C-]1[C@H](c1ccc(O)cc1)[C@H]2c1cc(O)cc(O)c1; InChIKey MGRKMNXOILUGLG-PCAKQJLDSA-N; KEGG C10260
Hircinol (cpd07150): formula C15H14O3, charge 0, mass 242.0; SMILES COc1cc(O)cc2c1-c1c(O)cccc1CC2; InChIKey UZIPEBBTICXJHN-UHFFFAOYSA-N; KEGG C10261
Hydrangenol (cpd07151): formula C15H12O4, charge 0, mass 256.0; SMILES O=C1OC(c2ccc(O)cc2)Cc2cccc(O)c21; InChIKey DGKDFNDHPXVXHW-UHFFFAOYSA-N; KEGG C10262
Amabiline (cpd07152): formula C15H26NO4, charge 1, mass 283.0; SMILES CC(C)C(O)(C(=O)OCC1=CC[NH+]2CCC[C@@H]12)[C@H](C)O; InChIKey DRVWTOSBCBKXOR-WHOFXGATSA-O; synonyms Butanoic acid, 2,3-dihydroxy-2-(1-methylethyl)-, (2,3,5,7a-tetrahydro-1H-pyrrolidizin-7-yl)methyl ester; KEGG C10263
3-Hydroxy-5-methoxy-6-prenylstilbene-2-carboxylic acid (cpd07153): formula C21H21O4, charge -1, mass 337.0; SMILES COc1cc(O)c(C(=O)[O-])c(/C=C/c2ccccc2)c1CC=C(C)C; InChIKey DFMCTODOEICLEB-ZRDIBKRKSA-M; KEGG C10264
Isobatatasin I (cpd07154): formula C17H16O4, charge 0, mass 284.0; SMILES COc1cc(OC)c2c(ccc3cc(O)c(OC)cc32)c1; InChIKey BQUYXVYTCAIRQJ-UHFFFAOYSA-N; KEGG C10265
Isorhapontin (cpd07155): formula C21H24O9, charge 0, mass 420.0; SMILES COc1cc(/C=C/c2cc(O)cc(O[C@@H]3O[C@H](CO)[C@@H](O)[C@H](O)[C@H]3O)c2)ccc1O; InChIKey KLPUXMNQDCUPNO-DXKBKAGUSA-N; KEGG C10266
Loroglossol (cpd07156): formula C16H16O3, charge 0, mass 256.0; SMILES COc1cc2c(c(OC)c1)-c1c(O)cccc1CC2; InChIKey HCZUQCKKYRIEGM-UHFFFAOYSA-N; KEGG C10267
Lunularic acid (cpd07157): formula C15H13O4, charge -1, mass 257.0; SMILES O=C([O-])c1c(O)cccc1CCc1ccc(O)cc1; InChIKey GFSQDOUEUWXRSL-UHFFFAOYSA-M; KEGG C10268
Lunularin (cpd07158): formula C14H14O2, charge 0, mass 214.0; SMILES Oc1ccc(CCc2cccc(O)c2)cc1; InChIKey ILEYXPCRQKRNIJ-UHFFFAOYSA-N; synonyms 3,4'-Ethylenebisphenol; KEGG C10269
Marchantin A (cpd07159): formula C28H24O5, charge 0, mass 440.0; SMILES Oc1cc2cc(c1O)Oc1ccc(cc1)CCc1cccc(O)c1Oc1cccc(c1)CC2; InChIKey LLMFFOXSSQHNFR-UHFFFAOYSA-N; KEGG C10270
3'-O-Methylbatatasin III (cpd07160): formula C16H18O3, charge 0, mass 258.0; SMILES COc1cccc(CCc2cc(O)cc(OC)c2)c1; InChIKey FDJURJXPMJANDW-UHFFFAOYSA-N; KEGG C10271
Orchinol (cpd07161): formula C16H16O3, charge 0, mass 256.0; SMILES COc1cc2c(c(OC)c1)-c1ccc(O)cc1CC2; InChIKey HOVUVTNDNLNINP-UHFFFAOYSA-N; synonyms 9,10-Dihydro-5,7-dimethoxyphenanthren-2-ol; KEGG C10272
Oxyresveratrol (cpd07162): formula C14H12O4, charge 0, mass 244.0; SMILES Oc1cc(O)cc(/C=C/c2ccc(O)cc2O)c1; InChIKey PDHAOJSHSJQANO-OWOJBTEDSA-N; KEGG C10273
Phyllodulcin (cpd07163): formula C16H14O5, charge 0, mass 286.0; SMILES COc1ccc([C@H]2Cc3cccc(O)c3C(=O)O2)cc1O; InChIKey PBILBHLAPJTJOT-CQSZACIVSA-N; KEGG C10274
Piceid (cpd07164): formula C20H22O8, charge 0, mass 390.0; SMILES OC[C@H]1O[C@@H](Oc2cc(O)cc(/C=C/c3ccc(O)cc3)c2)[C@H](O)[C@@H](O)[C@@H]1O; InChIKey HSTZMXCBWJGKHG-CUYWLFDKSA-N; synonyms 3,4,5-Trihydroxystilbene-3-beta-monoglucoside; 5,4'-dihydroxystilbene-3-O-beta-D-glucopyranoside; trans-piceid; Polydatin; KEGG C10275; MetaCyc CPD-6958
5-Methoxy-3-stilbenol (cpd07165): formula C15H14O2, charge 0, mass 226.0; SMILES COc1cc(O)cc(/C=C/c2ccccc2)c1; InChIKey JVIXPWIEOVZVJC-BQYQJAHWSA-N; synonyms Pinosylvin methyl ether; pinosylvin monomethylether; KEGG C10276; MetaCyc CPD-6964; reaction: S-Adenosyl-L-methionine + Pinosylvin <=> S-Adenosyl-homocysteine + H+ + 5-Methoxy-3-stilbenol (rxn24329)
Anacrotine (cpd07166): formula C18H25NO6, charge 0, mass 351.0; SMILES C/C=C1/C[C@@H](C)[C@@](C)(O)C(=O)OCC2=CCN3C[C@@H](O)[C@@H](OC1=O)[C@@H]23; InChIKey NPYPUYCITBTPSF-TZCAYXSXSA-N; KEGG C10277
Rivularine (cpd07167): formula C13H19NO3, charge 0, mass 237.0; SMILES C/C=C(/C)C(=O)O[C@H]1CCN2CC=C(CO)[C@H]12; InChIKey TYGYPIIOOQNWBU-ZVRIXJHSSA-N; synonyms O-7-Angelylheliotridine; KEGG C10278
Angularine (cpd07168): formula C18H26NO6, charge 1, mass 352.0; SMILES C=C1C/C(=C/C)C(=O)O[C@@H]2CC[NH+]3C[C@@H](O)[C@H](COC(=O)[C@]1(C)O)[C@H]23; InChIKey MCWACAVORNFEFS-HMNNQIDUSA-O; KEGG C10279
Auriculine (cpd07169): formula C31H46NO8, charge 1, mass 559.0; SMILES CC(C)=CCc1cc(C(=O)OC[C@H]2CC[NH+]3CCC[C@H]23)cc(CC=C(C)C)c1O[C@@H]1O[C@H](CO)[C@@H](O)[C@H](O)[C@H]1O; InChIKey FQXZITIIHQHGBC-KRYJLITLSA-O; KEGG C10280
4-Prenyldihydropinosylvin (cpd07170): formula C19H22O2, charge 0, mass 282.0; SMILES CC(C)=CCc1c(O)cc(CCc2ccccc2)cc1O; InChIKey WRBJIPNZGJUCOJ-UHFFFAOYSA-N; KEGG C10281
Clivoline (cpd07171): formula C21H27NO7, charge 0, mass 406.0; SMILES C=C/C1=C/[C@@H](C)[C@](C)(OC(C)=O)C(=O)OC/C2=C/CN(C)CC[C@@H](OC1=O)C2=O; InChIKey LIEIOJNANXUNDT-WIOQBUNOSA-N; KEGG C10282
4'-Prenyloxyresveratrol (cpd07172): formula C19H20O4, charge 0, mass 312.0; SMILES CC(C)=CCc1c(O)cc(/C=C/c2ccc(O)cc2O)cc1O; InChIKey FEHGVKWVMWWVQZ-SNAWJCMRSA-N; KEGG C10283
Crotanecine (cpd07173): formula C8H13NO3, charge 0, mass 171.0; SMILES OCC1=CCN2C[C@@H](O)[C@@H](O)[C@@H]12; InChIKey VMWCRDCGNVMCGJ-BWZBUEFSSA-N; KEGG C10284
4-Prenylresveratrol (cpd07174): formula C19H20O3, charge 0, mass 296.0; SMILES CC(C)=CCc1c(O)cc(/C=C/c2ccc(O)cc2)cc1O; InChIKey WWFOQQIWOKJBSJ-SNAWJCMRSA-N; KEGG C10285
Doronine (cpd07175): formula C21H30ClNO8, charge 0, mass 460.0; SMILES CC(=O)O[C@@]1(C)C(=O)OC/C2=C/CN(C)CC[C@@H](OC(=O)[C@@](O)([C@@H](C)Cl)C[C@H]1C)C2=O; InChIKey VGRSISYREBBIAL-XAHVSKGQSA-N; synonyms 4,8-Secosenecionan-8,11,16-trione, 15,20-dihydro-12-(acetyloxy)-20-chloro-15-hydroxy-4-methyl-; KEGG C10286
Rhapontin (cpd07177): formula C21H24O9, charge 0, mass 420.0; SMILES COc1ccc(/C=C/c2cc(O)cc(O[C@@H]3O[C@H](CO)[C@@H](O)[C@H](O)[C@H]3O)c2)cc1O; InChIKey GKAJCVFOJGXVIA-DXKBKAGUSA-N; synonyms (2S,3R,4S,5S,6R)-2-{3-hydroxy-5-[(E)-2-(3-hydroxy-4-methoxyphenyl)ethenyl]phenoxy}-6-(hydroxymethyl)oxane-3,4,5-triol; (2S,3R,4S,5S,6R)-2-{3-hydroxy-5-[(E)-2-(3-hydroxy-4-methoxyphenyl)ethenyl]phenoxy}-6-(hydroxymethyl)tetrahydro-2H-pyran-3,4,5-triol; (E)-rhaponticin; 3-hydroxy-5-[(E)-2-(3-hydroxy-4-methoxyphenyl)ethenyl]phenyl beta-D-glucopyranoside; Rhaponticin; ponticin; rhaponticin; rhaponticine; KEGG C10288; ChEBI 8824; reaction: Malonyl-CoA + Rhapontin <=> CoA + 6-O-malonyl-rhaponticin (rxn56295)
epsilon-Viniferin (cpd07178): formula C28H22O6, charge 0, mass 454.0; SMILES Oc1ccc(/C=C/c2cc(O)cc3c2C(c2cc(O)cc(O)c2)C(c2ccc(O)cc2)O3)cc1; InChIKey FQWLMRXWKZGLFI-DAFODLJHSA-N; KEGG C10289; MetaCyc CPD-6960
Acamelin (cpd07179): formula C10H8O4, charge 0, mass 192.0; SMILES COC1=CC(=O)c2cc(C)oc2C1=O; InChIKey DNQLVCZXYPFUHF-UHFFFAOYSA-N; KEGG C10290
Alizarin 2-methyl ether (cpd07180): formula C15H10O4, charge 0, mass 254.0; SMILES COc1ccc2c(c1O)C(=O)c1ccccc1C2=O; InChIKey BYQWRZGQEZAOPQ-UHFFFAOYSA-N; synonyms 1-Hydroxy-2-methoxyanthraquinone; KEGG C10291
Alkannin beta,beta-dimethylacrylate (cpd07182): formula C21H22O6, charge 0, mass 370.0; SMILES CC(C)=CC[C@H](OC(=O)C=C(C)C)C1=CC(=O)c2c(O)ccc(O)c2C1=O; InChIKey BATBOVZTQBLKIL-KRWDZBQOSA-N; KEGG C10293
Aloe-emodin (cpd07183): formula C15H10O5, charge 0, mass 270.0; SMILES O=C1c2cccc(O)c2C(=O)c2c(O)cc(CO)cc21; InChIKey YDQWDHRMZQUTBA-UHFFFAOYSA-N; synonyms 1,8-dihydroxy-3-(hydroxymethyl)anthraquinone; aloe emodin; KEGG C10294; MetaCyc CPD-21677
Alteichin (cpd07184): formula C20H14O6, charge 0, mass 350.0; SMILES O=C1C[C@H](O)[C@@H]2c3c(ccc(O)c31)-c1ccc(O)c3c1[C@@]2(O)C=CC3=O; InChIKey MTOHOIPTYJIUCH-KPOBHBOGSA-N; synonyms Alterperylenol; KEGG C10295
Altersolanol A (cpd07185): formula C16H16O8, charge 0, mass 336.0; SMILES COc1cc(O)c2c(c1)C(=O)C1=C(C2=O)[C@H](O)[C@@H](O)[C@@](C)(O)[C@@H]1O; InChIKey VSMBLBOUQJNJIL-JJXSEGSLSA-N; KEGG C10296
Anthragallol (cpd07186): formula C14H8O5, charge 0, mass 256.0; SMILES O=C1Cc2c(c(O)c3ccccc3c2O)C(=O)C1=O; InChIKey YKVGARHXNTZRGR-UHFFFAOYSA-N; KEGG C10297
Ardisianone (cpd07187): formula C24H38O5, charge 0, mass 406.0; SMILES CCCCCCCCCCCCCC(CC1=CC(=O)C=C(OC)C1=O)OC(C)=O; InChIKey CVZNKLNAHBTINT-UHFFFAOYSA-N; KEGG C10298
Echimidine (cpd07188): formula C20H31NO7, charge 0, mass 397.0; SMILES C/C=C(/C)C(=O)O[C@@H]1CCN2CC=C(COC(=O)C(O)([C@H](C)O)C(C)(C)O)[C@H]12; InChIKey HRSGCYGUWHGOPY-LYHHMGRNSA-N; synonyms 7-Angelyl-9-echimidinylretronecine; KEGG C10299
Aristolindiquinone (cpd07189): formula C12H9O4, charge -1, mass 217.0; SMILES Cc1ccc(O)c2c1C(=O)C(=O)[C-](C)C2=O; InChIKey OEGJAMCCMDRSCT-UHFFFAOYSA-N; KEGG C10300
Europine (cpd07190): formula C16H28NO6, charge 1, mass 329.0; SMILES CO[C@@H](C)C(O)(C(=O)OCC1=CC[NH+]2CC[C@H](O)[C@@H]12)C(C)(C)O; InChIKey ZNEMYFCJOCCUJN-VFFTVRQLSA-O; synonyms 9-Lasiocarpylheliotridine; KEGG C10301
Arnebinone (cpd07191): formula C18H22O4, charge 0, mass 302.0; SMILES C=CC1(C)C=CC(=C(C)C)c2c(O)c(OC)c(OC)c(O)c21; InChIKey WORTWLKFHPRHOV-UHFFFAOYSA-N; KEGG C10302
Aurantio-obtusin beta-D-glucoside (cpd07192): formula C23H24O12, charge 0, mass 492.0; SMILES COc1c(O[C@@H]2O[C@H](CO)[C@@H](O)[C@H](O)[C@H]2O)cc2c(c1O)C(=O)c1c(cc(C)c(O)c1OC)C2=O; InChIKey LQYQYAJWKXDTHR-PHVGODQESA-N; KEGG C10303
Fulvine (cpd07193): formula C16H23NO5, charge 0, mass 309.0; SMILES C[C@@H]1C(=O)OCC2=CCN3CC[C@@H](OC(=O)[C@H](C)[C@@]1(C)O)[C@@H]23; InChIKey PSUFRPOAICRSTC-ZLGRWFNRSA-N; KEGG C10304
Aloin (cpd07194): formula C21H22O9, charge 0, mass 418.0; SMILES O=C1c2c(O)cccc2[C@@H](C2OC(CO)C(O)C(O)C2O)c2cc(CO)cc(O)c21; InChIKey AFHJQYHRLPMKHU-HNQWYIDQSA-N; synonyms Aloin A; Barbaloin; aloin A; barbaloin; KEGG C10305; MetaCyc CPD-11590; reaction: Chrysarobin => Aloin (rxn21101)
Bikaverin (cpd07195): formula C20H14O8, charge 0, mass 382.0; SMILES COC1=CC(=O)c2c(c(O)c3oc4cc(OC)cc(C)c4c(=O)c3c2O)C1=O; InChIKey ZOQMSOSJEWBMHP-UHFFFAOYSA-N; synonyms 6,11-Dihydroxy-3,8-dimethoxy-1-methyl-10H-benzo[b]xanthene-7,10,12-trione; lycopersin; KEGG C10306; MetaCyc CPD-18207; reaction: S-Adenosyl-L-methionine + 6-hydroxy-7,10-diketo-3-O-methyl-pre-bikaverin <=> S-Adenosyl-homocysteine + Bikaverin (rxn47302)
Cascaroside A (cpd07196): formula C27H32O14, charge 0, mass 580.0; SMILES O=C1c2c(O)cc(CO)cc2[C@@H]([C@@H]2O[C@H](CO)[C@@H](O)[C@H](O)[C@H]2O)c2cccc(O[C@@H]3O[C@H](CO)[C@@H](O)[C@H](O)[C@H]3O)c21; InChIKey MNAYRSRTNMVAPR-ZHVWOXMGSA-N; KEGG C10307
Cassiamin C (cpd07197): formula C30H18O8, charge 0, mass 506.0; SMILES Cc1cc2c(c(O)c1-c1c(C)cc3c(c1O)C(=O)c1c(O)cccc1C3=O)C(=O)c1c(O)cccc1C2=O; InChIKey VUPMYTWJSPRETC-UHFFFAOYSA-N; KEGG C10308
Cercosporin (cpd07198): formula C29H26O10, charge 0, mass 534.0; SMILES COc1c(C[C@H](C)O)c2c3c(C[C@H](C)O)c(OC)c(=O)c4c(O)cc5c(c6c(cc(O)c(c1=O)c62)OCO5)c43; InChIKey DGAZLNHJYDOWLG-QWRGUYRKSA-N; KEGG C10309
Chimaphilin (cpd07199): formula C12H10O2, charge 0, mass 186.0; SMILES CC1=CC(=O)c2ccc(C)cc2C1=O; InChIKey YZACZIYTZCJVSN-UHFFFAOYSA-N; synonyms Chimaphylin; KEGG C10310
7-Chloroemodin (cpd07200): formula C15H8ClO5, charge -1, mass 303.0; SMILES Cc1cc(O)c2c(c1)C(=O)c1cc([O-])c(Cl)c(O)c1C2=O; InChIKey AVSZOSVPTLSHOV-UHFFFAOYSA-M; KEGG C10311